Flavin Biosynthesis

ModelSEED biochemistry holds 16 reactions in this class.

Broader classes: Vitamin Biosynthesis; Cofactor, Prosthetic Group, Electron Carrier, and Vitamin Biosynthesis

Pathways whose reactions all fall in this class (4):
- flavin biosynthesis I (bacteria and plants) (9 reactions)
- flavin biosynthesis II (archaea) (12 reactions)
- flavin biosynthesis III (fungi) (11 reactions)
- flavin biosynthesis IV (mammalian) (2 reactions)